One subsystem of OptFlux repository model iCA1273, a genome-scale metabolic model of an organism that the file does not name: 13 reactions and 16 genes.

reaction | equation | compartment | EC | gene rule | PMID
4 2 Aminoethyl 1 2 benzenedioloxygen oxidoreductase deaminating flavin containing | Dopamine + H2O + O2 → 3 4 Dihydroxyphenylacetaldehyde + Hydrogen peroxide + Ammonium | periplasm | 1.4.3.21, 1.4.3.4, 1.4.9.2 | ECW_m1520 | -
allantoinase | Allantoin + H2O → Allantoate + H+ | cytosol | 3.5.2.5 | ECW_m0583 | -
Cyanate aminohydrolase | Cyanate CNO + 3 H+ + Bicarbonate → 2 CO2 + Ammonium | cytosol | 4.2.1.104 | ECW_m0418 | -
NADHflavorubredoxin oxidoreductase | H+ + Nicotinamide adenine dinucleotide reduced + 2 Nitric oxide NO → H2O + Nitrous oxide + NAD+ | cytosol | 1.7.1.14 | ECW_m2909 and ECW_m2910 | -
Nitrate reductase Ubiquinol 8 | Nitrate [periplasm] + Ubiquinol 8 [cytosol] → H2O [periplasm] + Nitrite [periplasm] + Ubiquinone 8 [cytosol] | several | - | (ECW_m2403 and ECW_m2406) and ECW_m2402 and ECW_m2405 and ECW_m2404 | -
nitrite Reductase Ubiquinole 8 periplasm | 2 H+ [periplasm] + Nitrite [periplasm] + 3 Ubiquinol 8 [cytosol] → 2 H2O [periplasm] + Ammonium [periplasm] + 3 Ubiquinone 8 [cytosol] | several | - | ECW_m4436 and ECW_m4437 and ECW_m4438 and ECW_m4439 | -
nitrite Reductase Menaquinole 8 periplasm | 2 H+ [periplasm] + 3 Menaquinol 8 [cytosol] + Nitrite [periplasm] → 2 H2O [periplasm] + 3 Menaquinone 8 [cytosol] + Ammonium [periplasm] | several | - | ECW_m4436 and ECW_m4437 and ECW_m4438 and ECW_m4439 | -
Nitrate reductase Menaquinol 8 periplasm | Menaquinol 8 [cytosol] + Nitrate [periplasm] → H2O [periplasm] + Menaquinone 8 [cytosol] + Nitrite [periplasm] | several | 1.7.99.4 | (ECW_m2403 and ECW_m2406) and ECW_m2402 | -
nitric oxide dioxygenase | Nicotinamide adenine dinucleotide reduced + 2 Nitric oxide NO + 2 O2 → H+ + NAD+ + 2 Nitrate | cytosol | 1.14.12.17 | ECW_m2778 | -
nitric oxide dioxygenase | Nicotinamide adenine dinucleotide phosphate reduced + 2 Nitric oxide NO + 2 O2 → H+ + NADP+ + 2 Nitrate | cytosol | 1.14.12.17 | ECW_m2778 | -
Phenethylamine oxidase | H2O + O2 + Phenethylamine → Hydrogen peroxide + Ammonium + Phenylacetaldehyde | periplasm | 1.4.3.21, 1.4.3.22, 1.4.3.4 | ECW_m1520 | -
Tyramineoxygen oxidoreductase deaminating flavin containing periplasm | H2O + O2 + Tyramine → 4 Hydroxyphenylacetaldehyde + Hydrogen peroxide + Ammonium | periplasm | 1.4.3.21, 1.4.3.22, 1.4.3.4 | ECW_m1520 | -
Ureidoglycolate hydrolase | H2O + 2 H+ + Ureidoglycolate → CO2 + Glyoxylate + 2 Ammonium | cytosol | 3.5.1.116, 3.5.3.19 | ECW_m0577 | -

Subsystem: Nitrogen Metabolism